pavine N-methyltransferase
EC 2.1.1.300
Class: Transferases > Transferring one-carbon groups > Methyltransferases
Systematic name: S-adenosyl-L-methionine:(+/-)-pavine N-methyltransferase
Also called: PavNMT

[Reaction]
  S-adenosyl-L-methionine + (+/-)-pavine = S-adenosyl-L-homocysteine + N-methylpavine

[Reactions in KEGG]
  S-Adenosyl-L-methionine + (+/-)-Pavine <=> S-Adenosyl-L-homocysteine + N-Methylpavine (R10680)

[Substrates]
  S-adenosyl-L-methionine; (+/-)-pavine

[Products]
  S-adenosyl-L-homocysteine; N-methylpavine

[Comment]
  The enzyme, isolated from the plant Thalictrum flavum, also methylates (R,S)-stylopine and (S)-scoulerine (11%) with lower activity (14% and 11%, respectively).

[Orthologs]
  pavine N-methyltransferase (K21458)

[History]
  EC 2.1.1.300 created 2014

[References]
  Jain A et al. Purification, crystallization and X-ray diffraction analysis of pavine N-methyltransferase from Thalictrum flavum. Acta Crystallogr Sect F Struct Biol Cryst Commun 64:1066-9 (2008) PMID:18997344
  Liscombe DK et al. Targeted metabolite and transcript profiling for elucidating enzyme function: isolation of novel N-methyltransferases from three benzylisoquinoline alkaloid-producing species. Plant J 60:729-43 (2009) PMID:19624470
